2,4'-dihydroxyacetophenone dioxygenase
Rhea reaction RHEA:24416

Enzyme classification: EC 1.13.11.41, 2,4'-dihydroxyacetophenone dioxygenase
Equation: 2,4'-dihydroxyacetophenone + O2 = 4-hydroxybenzoate + formate + 2 H(+)
Left side:
- 2,4'-dihydroxyacetophenone: CHEBI:35164; formula C8H8O3, charge 0; SMILES O=C(CO)c1ccc(O)cc1
- O2 [dioxygen]: CHEBI:15379; formula O2, charge 0; SMILES O=O
Right side:
- 4-hydroxybenzoate: CHEBI:17879; formula C7H5O3, charge -1; SMILES O=C([O-])c1ccc(O)cc1
- formate: CHEBI:15740; formula CHO2, charge -1; SMILES O=C[O-]
- 2 x H(+) [hydron]: CHEBI:15378; formula H, charge 1; SMILES [H+]
Reaction SMILES (left to right): O=C(CO)C1=CC=C(O)C=C1.O=O>>O=C([O-])C1=CC=C(O)C=C1.[H]C(=O)[O-].[H+].[H+]
Status: approved, chemically balanced.
Gene Ontology function: GO:0047073 2,4'-dihydroxyacetophenone dioxygenase activity
Cross-references: MetaCyc 1.13.11.41-RXN; MetaCyc 1.13.11.41-RXN; KEGG R01305

Literature: PMID:3814084
